MNXR204813: reaction in the MetaNetX namespace

Reaction: H(+) (MNXM1) [side 1] + ADP (MNXM40333) [side 1] + folate (MNXM617) [side 1] + phosphate (MNXM9) [side 1] = ATP (MNXM3) [side 1] + folate (MNXM617) [side 2] + H2O (WATER) [side 1]
Mass and charge balanced. Transport between compartments.
Compounds:
- H(+) (MNXM1; mnx:PROTON), H, charge 1, SMILES [H+]
- ADP (MNXM40333; chebi:456216), C10H12N5O10P2, charge -3, SMILES NC1=NC=NC2=C1N=CN2[C@@H]1O[C@H](COP(=O)([O-])OP(=O)([O-])[O-])[C@@H](O)[C@H]1O
- folate (MNXM617; chebi:62501), C19H17N7O6, charge -2, SMILES NC1=NC2=C(N=C(CNC3=CC=C(C(=O)N[C@@H](CCC(=O)[O-])C(=O)[O-])C=C3)C=N2)C(=O)N1
- phosphate (MNXM9; chebi:43474), HO4P, charge -2, SMILES [H]OP(=O)([O-])[O-]
- ATP (MNXM3; chebi:30616), C10H12N5O13P3, charge -4, SMILES NC1=NC=NC2=C1N=CN2[C@@H]1O[C@H](COP(=O)([O-])OP(=O)([O-])OP(=O)([O-])[O-])[C@@H](O)[C@H]1O
- H2O (WATER; mnx:WATER), H2O, charge 0, SMILES [H]O[H]

The same reaction in each source database:
- VMH FOLabc: Water [cytosol] + ATP [cytosol] + Folate [extracellular] => h [cytosol] + ADP [cytosol] + hydrogenphosphate [cytosol] + Folate [cytosol]
- VMH FOLabcpp: Water [cytosol] + ATP [cytosol] + Folate [periplasm] => h [cytosol] + ADP [cytosol] + hydrogenphosphate [cytosol] + Folate [cytosol]
